EC 4.2.3.46: alpha-farnesene synthase (BRENDA)
Reaction: (2E,6E)-farnesyl diphosphate = (3E,6E)-alpha-farnesene + diphosphate
Class: Lyases > Carbon-oxygen lyases > Acting on phosphates
Synonyms: (E,E)-alpha-farnesene synthase, AdAFS1, AFS-1, AFS1, alpha farnesene synthase 1, alpha-farnesene synthase, alpha-farnesene synthase-1, E,E-alpha-farnesene synthase, MdAFS1, sesquiterpene synthase, TPS02, TPS03, TPS2, Tps7
KEGG pathways: Biosynthesis of secondary metabolites; Sesquiterpenoid and triterpenoid biosynthesis
MetaCyc pathways: farnesene biosynthesis

Protein:
- Populus trichocarpa [Danner 2011]
- AFS1 (Q84LB2); Malus domestica [Green 2006]
- AFS1 (Q84LB2) (AFS1 (Q84LB2): genomic structure and sequence polymorphism of E,E-alpha farnesene synthase gene in Malus domestica; Borkh.; AFS1 (Q84LB2): genomic structure and sequence polymorphism of E,E-alpha-farnesene synthase gene in Malus domestica; Borkh.); Malus domestica [Yuan 2008]
- AFS1 (Q84LB2) (Borkh.); Malus domestica [Beuning 2010]
- AFS1 (Q84LB2) (The deduced amino acid sequence of this enzyme shares the greatest degree of homology with a variety of monoterpene synthases, including alpha-(-)beta-pinene synthase, a gamma-terpinene synthase, and a (+)-limonene synthase from Citrus limon, which have 41-42% amino acid identity. A geraniol synthase from Cinnamomum tenuipilum and an isoprene synthase from Populus tremuloides have 42% identity to AFS1. The closest homology is with a linalool/nerolidol synthase from Fragaria ananassa (35% identity) and a (+)-delta-cadinene synthase from Gossypium hirsutum (33% identity).; Malus domestica Borkh., cultivar Law Rome); Malus domestica [Pechous S.W.; Whitaker 2004]
- B2KSJ5; Cucumis melo [Portnoy 2008]
- C7SHN9 (cultivars Chieftain and Hayward); Actinidia deliciosa [Nieuwenhuizen 2009]
- MdAFS1 (B2ZZ11) (fragment); Malus domestica [Tsantili 2007]
- MdAFS1 (B2ZZ11), AFS1 (Q84LB2); Malus domestica [Green 2009]
- TPS03 (A4FVP2), TPS02 (P0CJ43) (TPS03 (A4FVP2): isoform TPS03; TPS02 (P0CJ43): isoform TPS02); Arabidopsis thaliana [Huang 2010]
- TPS7 (B9RXW0); Ricinus communis [Xie 2012]

Natural substrates and products:
- other sesquiterpenes identified in trace amounts are (E)-nerolidol and beta-farnesene; Malus domestica [Pechous S.W.; Whitaker 2004]
- the monoterpene synthase ((E)-beta-ocimene and beta-myrcene) and sesquiterpene synthase (alpha-farnesene) products produced by the mutated and wild-type enzymes are identical, there are no significant alterations in the ratios of the alpha-farnesene isomers produced; Malus domestica [Green 2009]
- (2E,6E)-farnesyl diphosphate -> (3E,6E)-alpha-farnesene + diphosphate; Malus domestica [Green 2006]
- (2E,6E)-farnesyl diphosphate -> (3E,6E)-alpha-farnesene + diphosphate (alpha-farnesene synthase is a key enzyme in the pathway of alpha-farnesene synthesis); Malus domestica [Yuan 2008]
- (2E,6E)-farnesyl diphosphate -> (3E,6E)-alpha-farnesene + diphosphate (apha-farnesene synthase is a key enzyme in the pathway of alpha-farnesene synthesis); Malus domestica [Yuan 2008]
- (2E,6E)-farnesyl diphosphate -> (3E,6E)-alpha-farnesene + diphosphate (commentary); Malus domestica [Green 2009]
- farnesyl diphosphate -> (E,E)-alpha-farnesene + diphosphate (sesquiterpene synthase activity); Malus domestica [Pechous S.W.; Whitaker 2004]
- farnesyl diphosphate -> (Z,E)-alpha-farnesene + diphosphate (isomers of farnesene produced in apple fruit are (E,E)-alpha and (Z,E)-alpha are in a ratio of 300:1; product: trace amounts); Malus domestica [Pechous S.W.; Whitaker 2004]
- geranyl diphosphate -> (E)-beta-ocimene + diphosphate (in monoterpene synthase assays, only (E)-beta-ocimene is produced at much reduced levels); Malus domestica [Pechous S.W.; Whitaker 2004]
- geranyl diphosphate -> (Z)-beta-ocimene + diphosphate (monoterpene synthase activity); Malus domestica [Pechous S.W.; Whitaker 2004]

Substrates and products:
- Populus trichocarpa Pts2 also acceepts geranyl diphosphate to produce small amounts of (E)-beta-ocimene; Populus trichocarpa [Danner 2011]
- although (E,E)-farnesyl diphosphate is the preferred substrate, the enzyme accepts all four isomeric forms of the farnesyl diphosphate precursor. Both isomers of beta-farnesene are also synthesised by the enzyme presumably from a specific farnesene isomer. The enzyme also produces alpha-farnesene by a reaction involving coupling of geranyl diphosphate and isoprenyl diphosphate but at less than 1% of the rate with farnesyl diphosphate; Malus domestica [Green 2006]
- enzyme shows both (E)-beta-ocimene and (E,E)-alpha-farnesene synthase activities; Arabidopsis thaliana [Huang 2010]
- (2E,6E)-farnesyl diphosphate + H2O -> (3E,6E)-alpha-farnesene + diphosphate (product: about 95% of total product, plus trace amounts of beta-farnesene); Populus trichocarpa [Danner 2011]
- (2E,6E)-farnesyl diphosphate -> (3E,6E)-alpha-farnesene + beta-farnesene + diphosphate (when farnesyl diphosphate, synthesised from 96% (E,E)-farnesol, is incubated with recombinant protein, (E,E)- and (Z,E)-alpha-farnesene are produced in a ratio of 96:4, respectively); Malus domestica [Green 2006]
- (2E,6E)-farnesyl diphosphate -> (3E,6E)-alpha-farnesene + diphosphate; Malus domestica, Arabidopsis thaliana [Green 2009, Huang 2010]
- (2E,6E)-farnesyl diphosphate -> (3E,6E)-alpha-farnesene + diphosphate (product: sole product); Ricinus communis [Xie 2012]
- (2E,6E)-farnesyl diphosphate -> (3E,6E)-alpha-farnesene + diphosphate (the product consists primarily of (E,E)-alpha-farnesene (more than 95%) with trace amounts of (Z,E)-alpha-farnesene); Actinidia deliciosa [Nieuwenhuizen 2009]
- (2E,6E)-farnesyl diphosphate -> alpha-farnesene + diphosphate; Cucumis melo, Cucumis melo variety Noy Yizre'el [Portnoy 2008]
- geranyl diphosphate -> (E)-beta-ocimene + beta-myrcene (poor substrate); Malus domestica [Green 2009]
- geranyl diphosphate -> (E)-beta-ocimene + diphosphate (AdAFS1 can function as a bifunctional enzyme possessing both sesquiterpene and monoterpene synthase activities. Exhibits significant monoterpene synthase activity, producing exclusively (E)-beta-ocimene. kcat/Km is about 5fold lower than kcat/Km for farnesyl diphosphate); Actinidia deliciosa [Nieuwenhuizen 2009]
- geranyl diphosphate -> linalool + (Z)-beta-ocimene + (E)-beta-ocimene + beta-myrcene (at 18% of the optimised rate for alpha-farnesene synthesis from farnesyl diphosphate); Malus domestica [Green 2006]

Metals and ions:
- K+ (30-50 mM, enhances activity 5fold. Km: 3 mM. Addition of K+ reduces monoterpene synthase activity); Malus domestica [Green 2006]
- K+ (500 mM are included in monoterpene synthase assay); Malus domestica [Pechous S.W.; Whitaker 2004]
- K+ (MdAFS1 retains up to 12% of its activity in the absence of K+, enzyme contains K+ binding region, MdAFS1 exhibits a type II K+ response, MdAFS1 is not absolutely dependent upon M+ its unequivocal classification as type I or type II K+ activated, or that of any other terpene synthases, will not be possibl, then type I enzymes can exhibit type II kinetics and vice versa.); Malus domestica [Green 2009]
- K+ (activity is dependent on K+, the potassium binding region is defined); Malus domestica [Green 2009]
- K+ (in presence of 50 mM potassium, the enzyme activity increases 15fold as compared to the activity in an assay devoid of potassium); Populus trichocarpa [Danner 2011]
- Mg2+ (10 mM are included in farnesyl diphosphate activity assay); Malus domestica [Green 2009]
- Mg2+ (10 mM are included in sesquiterpene synthase assay); Malus domestica [Pechous S.W.; Whitaker 2004]
- Mg2+ (Km: 0.248 mM, divalent cation required, preference for Mg2+. Maximal velocities with Mn2+ is about 50% of that with Mg2+); Actinidia deliciosa [Nieuwenhuizen 2009]
- Mg2+ (Km: 0.7 mM); Malus domestica [Green 2006]
- Mn2+ (1 mM is included in monoterpene synthase assay); Malus domestica [Pechous S.W.; Whitaker 2004]
- Mn2+ (KM: about 0.02 mM, divalent cation required, preference for Mg2+. Maximal velocities with Mn2+ is about 50% of that with Mg2+); Actinidia deliciosa [Nieuwenhuizen 2009]
- Mn2+ (Km: 0.015 mM); Malus domestica [Green 2006]

Inhibitors (-):
- 1-methylcyclopropene (after treatment of fruits at harvest with a blocker of ethylene action, AFS1 mRNA declines sharply over the initial 4 weeks of cold storage, and falls to nearly undetectable levels by 8 weeks); Malus domestica [Pechous S.W.; Whitaker 2004]
- Mn2+ (above 0.03 mM); Actinidia deliciosa [Nieuwenhuizen 2009]
- Na2MoO4 (10 mM, 96% inhibition); Malus domestica [Green 2006]

KM:
- 0.0026 mM for (2E,6E)-farnesyl diphosphate (accession Columbia, 30°C, pH not specified in the publication); Arabidopsis thaliana [Huang 2010]
- 0.0028 mM for geranyl diphosphate (pH 7.5); Actinidia deliciosa [Nieuwenhuizen 2009]
- 0.003 mM for (2E,6E)-farnesyl diphosphate (pH 7.5, 30°C); Malus domestica [Green 2006]
- 0.004 mM for (2E,6E)-farnesyl diphosphate (accession Wassilewskija, 30°C, pH not specified in the publication); Arabidopsis thaliana [Huang 2010]
- 0.0095 mM for (2E,6E)-farnesyl diphosphate (pH 7.5); Actinidia deliciosa [Nieuwenhuizen 2009]

kcat:
- 0.000005 s-1 for geranyl diphosphate (mutant S487A); Malus domestica [Green 2009]
- 0.000005 s-1 for geranyl diphosphate (pH 7.5, 30°C, mutant enzyme S487A); Malus domestica [Green 2009]
- 0.000034 s-1 for geranyl diphosphate (mutant D484A); Malus domestica [Green 2009]
- 0.000034 s-1 for geranyl diphosphate (pH 7.5, 30°C, mutant enzyme D484A); Malus domestica [Green 2009]
- 0.000052 s-1 for geranyl diphosphate (mutant S488A); Malus domestica [Green 2009]
- 0.000052 s-1 for geranyl diphosphate (pH 7.5, 30°C, mutant enzyme S488A); Malus domestica [Green 2009]
- 0.000281 s-1 for geranyl diphosphate (pH 7.5, 30°C, wild-type enzyme); Malus domestica [Green 2009]
- 0.000281 s-1 for geranyl diphosphate (wild-type); Malus domestica [Green 2009]
- 0.000588 s-1 for geranyl diphosphate (mutant S485A); Malus domestica [Green 2009]
- 0.000588 s-1 for geranyl diphosphate (pH 7.5, 30°C, mutant enzyme S485A); Malus domestica [Green 2009]
- 0.0026 s-1 for (2E,6E)-farnesyl diphosphate (pH 7.5, 30°C, mutant enzyme S487A); Malus domestica [Green 2009]
- 0.0026 s-1 for farnesyl diphosphate (mutant S487A, 50 mM KCl, 10 mM MgCl2); Malus domestica [Green 2009]
- 0.0045 s-1 for (2E,6E)-farnesyl diphosphate (accession Wassilewskija, 30°C, pH not specified in the publication); Arabidopsis thaliana [Huang 2010]
- 0.0048 s-1 for (2E,6E)-farnesyl diphosphate (accession Columbia, 30°C, pH not specified in the publication); Arabidopsis thaliana [Huang 2010]
- 0.0062 s-1 for farnesyl diphosphate (without K+); Malus domestica [Green 2009]
- 0.0086 s-1 for (2E,6E)-farnesyl diphosphate (pH 7.5, 30°C, mutant enzyme D484A); Malus domestica [Green 2009]
- 0.0086 s-1 for farnesyl diphosphate (mutant D484A, 50 mM KCl, 10 mM MgCl2); Malus domestica [Green 2009]
- 0.022 s-1 for farnesyl diphosphate (without K+, sesquiterpene synthase activity in mutant S487K is independent of K+); Malus domestica [Green 2009]
- 0.03 s-1 for geranyl diphosphate (pH 7.5); Actinidia deliciosa [Nieuwenhuizen 2009]
- 0.039 s-1 for (2E,6E)-farnesyl diphosphate (pH 7.5, 30°C, mutant enzyme S488A); Malus domestica [Green 2009]
- 0.039 s-1 for farnesyl diphosphate (mutant S488A, 50 mM KCl, 10 mM MgCl2); Malus domestica [Green 2009]
- 0.0533 s-1 for farnesyl diphosphate (wild-type MdAFS, 50 mM KCl, 10 mM MgCl2); Malus domestica [Green 2009]
- 0.0553 s-1 for (2E,6E)-farnesyl diphosphate (pH 7.5, 30°C, wild-type enzyme); Malus domestica [Green 2009]
- 0.0613 s-1 for (2E,6E)-farnesyl diphosphate (pH 7.5, 30°C, mutant enzyme S485A); Malus domestica [Green 2009]
- 0.0613 s-1 for farnesyl diphosphate (mutant S485A, 50 mM KCl, 10 mM MgCl2); Malus domestica [Green 2009]
- 0.44 s-1 for (2E,6E)-farnesyl diphosphate (pH 7.5); Actinidia deliciosa [Nieuwenhuizen 2009]

kcat/KM:
- 1.12 mM-1 s-1 for (2E,6E)-farnesyl diphosphate (accession Wassilewskija, 30°C, pH not specified in the publication); Arabidopsis thaliana [Huang 2010]
- 1.82 mM-1 s-1 for (2E,6E)-farnesyl diphosphate (accession Columbia, 30°C, pH not specified in the publication); Arabidopsis thaliana [Huang 2010]
- 11 mM-1 s-1 for geranyl diphosphate (pH 7.5); Actinidia deliciosa [Nieuwenhuizen 2009]
- 51 mM-1 s-1 for (2E,6E)-farnesyl diphosphate (pH 7.5); Actinidia deliciosa [Nieuwenhuizen 2009]

Specific activity:
- S487K mutant has 35-45% of the wild-type activity with farnesyl diphosphate with no significant alterations in the alpha-farnesene isomer ratios produced and a small decrease in catalytic efficiency (wild-type and S487K respective kcat/Km values of 17.5 and 13.3 mM/s); Malus domestica [Green 2009]
- 0.027 µmol/min/mg; Malus domestica [Green 2006]

Function:
- physiological function (differences in the relative emissions of (E)-beta-ocimene and (E,E)-alpha-farnesene from accession Wassilewskija, a high-(E)-beta-ocimene emitter, and accession Columbia, a trace-(E)-beta-ocimene emitter, are attributed to allelic variation of closely related, tandem-duplicated terpene synthase genes, TPS02 and TPS03. The Wassilewskija genome contains a functional allele of TPS02 but not of TPS03, while the opposite is the case for Columbia. Recombinant proteins of the functional Wassilewskija TPS02 and Columbia TPS03 genes both show (E)-beta-ocimene and (E,E)-alpha-farnesene synthase activities. Differential subcellular compartmentalization of the two enzymes in plastids and the cytosol is responsible for the ecotype-specific differences in (E)-beta-ocimene/(E,E)-alpha-farnesene emission); Arabidopsis thaliana [Huang 2010]

Expression:
- expression of AdAFS1 is significantly higher in flowers than in leaf tissue. Within floral tissues, expression is highest in petals and stamens. AdAFS1 expression is low in sepals in both sexes and also in Hayward pistils. AdAFS1 expression in Hayward is co-ordinated with anthesis, with low levels of expression in unopened flower buds and high levels detected in open flowers. The temporal accumulation patterns of AdAFS1 mRNA is constitutive. No difference in expression between male and female flowers. AdAFS1 expression is similar in leaves of both cultivars Chieftain and Hayward; Actinidia deliciosa [Nieuwenhuizen 2009]
- down-regulated (MdAFS1 transcript abundance increases rapidly in untreated Cortland and Law Rome fruit, reaching close to maximal values after 2 weeks of storage, whereas in Idared controls it increases through 4 weeks, declines slightly, and then increases to a maximum by 10 weeks. 1-Methylcyclopropene treatment initially suppresses MdAFS1 expression in all three cultivars. However, Cortland and Law Rome escape from this suppression after 10-15 weeks, with MdAFS1 transcript abundance increasing to maximal control levels by 15-20 weeks. In Cortland, but not in Law Rome, this delayed increase in expression occurrs sooner in green than in red tissue. MdAFS1 transcript levels increase gradually in 1-methylcyclopropene-treated Idared fruit, but throughout storage remains much lower than the maximum levels in untreated fruit); Malus domestica [Tsantili 2007]
- up-regulated (expression is induced in leaves by elicitor and insect treatment); Arabidopsis thaliana [Huang 2010]
- up-regulated (induced by Lymantria dispar feeding, up to 136fold increase in transcript abundance); Populus trichocarpa [Danner 2011]

Localisation:
- AdAFS1 protein sequences lacks predicted N-terminal transit peptide-like sequences for chloroplast targeting; Actinidia deliciosa [Nieuwenhuizen 2009]
- chloroplast (plastidial transit peptide of 25 amino acids, and fluoresence studies using GPF-fusion protein, accession Wassilewskija); Arabidopsis thaliana [Huang 2010]
- cytosol; Actinidia deliciosa, Populus trichocarpa, Arabidopsis thaliana [Nieuwenhuizen 2009, Danner 2011, Huang 2010]
- cytosol (The encoded protein appears to lack approximately 20 amino acids that are present in the N-terminal chloroplast-targeting region of monoterpene synthases. Thus, the product of this TS gene is most likely localized in the cytosol.); Malus domestica [Pechous S.W.; Whitaker 2004]

Source tissue:
- epidermal cell (production of (E,E)-alpha-farnesene occurs in the epidermal (peel tissue) or adjacent hypodermal cell layers and the sesquiterpene can accumulate to high levels in the natural epicuticular coating of scald-susceptible apples during the first weeks of storage); Malus domestica [Pechous S.W.; Whitaker 2004]
- flower (expression occurs constitutively in floral tissues); Arabidopsis thaliana [Huang 2010]
- flower (expression of AdAFS1 is significantly higher in flowers than in leaf tissue. Within floral tissues, expression is highest in petals and stamens. AdAFS1 expression is low in sepals in both sexes and also in Hayward pistils. AdAFS1 expression in Hayward is co-ordinated with anthesis, with low levels of expression in unopened flower buds and high levels detected in open flowers. The temporal accumulation patterns of AdAFS1 mRNA is constitutive. No difference in expression between male and female flowers); Actinidia deliciosa [Nieuwenhuizen 2009]
- fruit; Malus domestica [Tsantili 2007]
- fruit (CmTpsDul expression is specific to Dulce rind. CmTpsDul is not expressed in either the rind or flesh of Noy Yizreel melons at any developmental stage); Cucumis melo [Portnoy 2008]
- fruit skin; Malus domestica [Green 2006]
- hypodermis; Malus domestica [Pechous S.W.; Whitaker 2004]
- leaf; Malus domestica [Yuan 2008]
- leaf (expression of AdAFS1 is significantly higher in flowers than in leaf tissue. AdAFS1 expression is similar in leaves of both cultivars Chieftain and Hayward); Actinidia deliciosa [Nieuwenhuizen 2009]
- leaf (volatile compounds induced by Lymantria dispar feeding); Populus trichocarpa [Danner 2011]
- petal (within floral tissues, expression is highest in petals and stamens); Actinidia deliciosa [Nieuwenhuizen 2009]
- stamen (within floral tissues, expression is highest in petals and stamens); Actinidia deliciosa [Nieuwenhuizen 2009]

Variants:
- D326A (alpha-farnesene synthase, monoterpene synthase and prenyltransferase activities are lost in the mutant); Malus domestica [Green 2006]
- D326A/D330A (alpha-farnesene synthase, monoterpene synthase and prenyltransferase activities are lost in the mutant); Malus domestica [Green 2006]
- D484A (85% loss of sesquiterpene synthase activity compared with wild-type enzyme when K+ is present); Malus domestica [Green 2009]
- D484A (85% loss of sesquiterpene synthase activity compared with wild-type enzyme. Little change in K+-independent activity); Malus domestica [Green 2009]
- S485A (exhibits marginally increased sesquiterpene synthase activities, and an approximate 2fold increase in monoterpene synthase activity compared with the wild-type enzyme); Malus domestica [Green 2009]
- S485A (mutant exhibits marginally increased sesquiterpene synthase activities, and an approximate 2fold increase in monoterpene synthase activity compared with the wild-type enzyme); Malus domestica [Green 2009]
- S487A (95% decrease in sesquiterpene synthase activity compared with wild-type enzyme when K+ is present); Malus domestica [Green 2009]
- S487A (95% decrease in sesquiterpene synthase activity compared with wild-type enzyme. Little change in K+-independent activity); Malus domestica [Green 2009]
- S487K (The S487K mutant has 35-45% of the wild-type activity with farnesyl diphosphate, with no significant alterations in the alpha-farnesene isomer ratios produced and a small decrease in catalytic efficiency); Malus domestica [Green 2009]
- S487K (mutant has 3545% of the wild-type activity with farnesyl diphosphate, with no significant alterations in the alpha-farnesene isomer ratios produced and a small decrease in catalytic efficiency); Malus domestica [Green 2009]
- S488A (mutant shows decreases in both sesqui- and mono-terpene synthases activities, compared with the wild-type enzyme, with mono-terpene synthases activity being reduced more than sesqui-terpene synthases activity); Malus domestica [Green 2009]
- S488A (mutant shows decreases in both sesqui- and monoterpene synthase activities compared with the WT enzyme, with mono-TPS activity being reduced more than sesquiterpene synthase activity. Sesquiterpene synthase (alpha-farnesene) products produced by the mutated and wild-type enzymes are identical, there are no significant alterations in the ratios of the alpha-farnesene isomers produced.); Malus domestica [Green 2009]

Subunits:
- x * 88100, calculated from sequence; Actinidia deliciosa [Nieuwenhuizen 2009]
- monomer; Malus domestica [Green 2006]

Molecular weight:
- 66000 Da (without myc-epitope tag, determined by PAGE analysis); Malus domestica [Pechous S.W.; Whitaker 2004]
- 68000 Da (with myc-epitope tag, determined by PAGE analysis); Malus domestica [Pechous S.W.; Whitaker 2004]
- 88100 Da (x * 88100, calculated from sequence); Actinidia deliciosa [Nieuwenhuizen 2009]

pH optimum:
- 7-8.5; Malus domestica [Green 2006]
- 7.3 (sesquiterpene synthase assay); Malus domestica [Pechous S.W.; Whitaker 2004]
- 7.5 (farnesyl diphosphate activity assay); Malus domestica [Green 2009]
- 7.5 (monoterpene synthase assay); Malus domestica [Pechous S.W.; Whitaker 2004]

pH range:
- 7-8 (maximal sesquiterpene synthase activity is observed); Malus domestica [Pechous S.W.; Whitaker 2004]

Temperature optimum:
- 30 °C (assay at); Malus domestica [Pechous S.W.; Whitaker 2004]
- 30 °C (farnesyl diphosphate and geranyl diphosphate activity assay); Malus domestica [Green 2009]

pI:
- 5.93 (calculated from sequence); Actinidia deliciosa [Nieuwenhuizen 2009]

pH stability:
- sesquiterpene synthase activity declined below pH 7.0 and at pH 5.0-5.5, it is reduced more than 50%; Malus domestica [Pechous S.W.; Whitaker 2004]

Thermal stability:
- AFS1 transcript increases about 4fold in peel tissue of apple fruit during the first 4 weeks of storage at 0.5°C; Malus domestica [Pechous S.W.; Whitaker 2004]

Cloning:
- After screening a cDNA library generated from the peel tissue mRNA, a full-length terpene synthase cDNA 1931 nucleotides long is isolated (hot phenol RNA extraction protocol is used). The 1728-bp open reading frame encodes the 576 amino acid protein. Expression of the apple gene in Escherichia coli.; Malus domestica [Pechous S.W.; Whitaker 2004]
- expressed in Escherichia coli; Malus domestica [Green 2006]
- expression in Escherichia coli; Cucumis melo, Populus trichocarpa [Portnoy 2008, Danner 2011]
- exprsssion in Escherichia coli and Saccharomyces cerevisiae; Ricinus communis [Xie 2012]
- heterologously expressed in Escherichia coli; Actinidia deliciosa [Nieuwenhuizen 2009]
- mutated enzymes are generated using the QuickChange II site-directed mutagenesis kit. The PCR-based mutagenesis protocol is performed using pET-30a harbouring the MdAFS1 cDNAs as template. The single-site mutant enzymes overexpressed in Escherichia coli.; Malus domestica [Green 2009]

Purification:
- recombinant MdAFS1protein is extracted and purified; Malus domestica [Green 2009]

Renaturation:
- myc-tagged and untagged AFS1 expressed protein in bacterial inclusion-body fractions is urea-denatured, purified and renatured prior to assay of enzymatic activity.; Malus domestica [Pechous S.W.; Whitaker 2004]

Application:
- agriculture (Because diphenylamine treatment leaves unwanted chemical residues on the fruit, restricts export markets, and creates environmental concerns, a long-range molecular genetic strategy for control of scald by reduction of (E,E)-alpha-farnesene synthesis in scald-susceptible apples is searched. The success of this strategy will rely on our ability to identify, clone, and characterize key genes involved in alpha-farnesene biosynthesis and its regulation by ethylene.); Malus domestica [Pechous S.W.; Whitaker 2004]
- synthesis (expression in Sacchaomyces cerevisiae leads to a titer of (-)-alpha-copaene of 9 mg/l at 48 h and around 7 mg/l in Eschrichia coli, and the titer of (+)-delta-cadinene is 6 mg/l in Saccharomyces cerevisiae and 3.5 mg/l in Escherichia coli); Ricinus communis [Xie 2012]

Names used:
- (E,E)-alpha-farnesene synthase; Malus domestica [Pechous S.W.; Whitaker 2004]
- AdAFS1; Actinidia deliciosa [Nieuwenhuizen 2009]
- AFS-1; Malus domestica [Beuning 2010]
- AFS1; Malus domestica [Pechous S.W.; Whitaker 2004]
- alpha farnesene synthase 1; Actinidia deliciosa [Nieuwenhuizen 2009]
- alpha-farnesene synthase; Malus domestica [Green 2009, Green 2006]
- alpha-farnesene synthase-1; Malus domestica [Beuning 2010]
- E,E-alpha-farnesene synthase; Malus domestica [Yuan 2008]
- MdAFS1; Malus domestica [Green 2009, Tsantili 2007]
- sesquiterpene synthase; Malus domestica [Pechous S.W.; Whitaker 2004]
- TPS02; Arabidopsis thaliana [Huang 2010]
- TPS03; Arabidopsis thaliana [Huang 2010]
- TPS2; Populus trichocarpa [Danner 2011]
- Tps7; Ricinus communis [Xie 2012]

References:
[Green 2009] Green, S.; Squire, C.J.; Nieuwenhuizen, N.J.; Baker, E.N.; Laing, W. Defining the potassium binding region in an apple terpene synthase (2009), J. Biol. Chem., 284, 8661-8669.
[Pechous S.W.; Whitaker 2004] Pechous S.W.; Whitaker, B.D. Cloning and functional expression of an (E,E)-alpha-farnesene synthase cDNA from peel tissue of apple fruit (2004), Planta, 219, 84-94.
[Yuan 2008] Yuan, K.; Liu, Q.; Li, B.; Zhang, L. Genomic structure and sequence polymorphism of E,E-alpha-farnesene synthase gene in apples (Malus domestica Borkh.) (2008), Front. Agric. China, 2, 190-193.
[Beuning 2010] Beuning, L.; Green, S.; Yauk, Y.-K. The genomic sequence of AFS-1 - an alpha-farnesene synthase from the apple cultivar Royal Gala (2010), Front. Agric. China, 4, 74-78.
[Tsantili 2007] Tsantili, E.; Gapper, N.E.; Arquiza, J.M.; Whitaker, B.D.; Watkins, C.B. Ethylene and alpha-farnesene metabolism in green and red skin of three apple cultivars in response to 1-methylcyclopropene (1-MCP) treatment (2007), J. Agric. Food Chem., 55, 5267-5276.
[Nieuwenhuizen 2009] Nieuwenhuizen, N.J.; Wang, M.Y.; Matich, A.J.; Green, S.A.; Chen, X.; Yauk, Y.-K.; Beuning, L.L.; Atkinson, R.G. Two terpene synthases are responsible for the major sesquiterpenes emitted from the flowers of kiwifruit (Actinidia deliciosa) (2009), J. Exp. Bot., 60, 3203-3219.
[Green 2006] Green, S.; Friel, E.N.; Matich, A.; Beuning, L.L.; Cooney, J.M.; Rowan, D.D.; MacRae, E. Unusual features of a recombinant apple alpha-farnesene synthase (2006), Phytochemistry, 68, 176-188.
[Portnoy 2008] Portnoy, V.; Benyamini, Y.; Bar, E.; Harel-Beja, R.; Gepstein, S.; Giovannoni, J.J.; Schaffer, A.A.; Burger, J.; Tadmor, Y.; Lewinsohn, E.; Katzir, N. The molecular and biochemical basis for varietal variation in sesquiterpene content in melon (Cucumis melo L.) rinds (2008), Plant Mol. Biol., 66, 647-661.
[Danner 2011] Danner, H.; Boeckler, G.; Irmisch, S.; Yuan, J.; Chen, F.; Gershenzon, J.; Unsicker, S.; K๖llner, T. Four terpene synthases produce major compounds of the gypsy moth feeding-induced volatile blend of Populus trichocarpa (2011), Phytochemistry, 72, 897-908.
[Huang 2010] Huang, M.; Abel, C.; Sohrabi, R.; Petri, J.; Haupt, I.; Cosimano, J.; Gershenzon, J.; Tholl, D. Variation of herbivore-induced volatile terpenes among Arabidopsis ecotypes depends on allelic differences and subcellular targeting of two terpene synthases, TPS02 and TPS03 (2010), Plant Physiol., 153, 1293-1310.
[Xie 2012] Xie, X.; Kirby, J.; Keasling, J.D. Functional characterization of four sesquiterpene synthases from Ricinus communis (castor bean) (2012), Phytochemistry, 78, 20-28.